MNXR187508: non-stereospecific dipeptidase

Reaction: DIPEPTIDES (MNXM511494) + H2O (WATER) = 2 alpha-Amino acid (MNXM735847)
Not balanced or not checked.
Compounds:
- DIPEPTIDES (MNXM511494; seedM:cpd26871), C4H6N2O3*2, charge 0, SMILES [*]C([NH3+])C(=O)NC([*])C(=O)[O-]
- H2O (WATER; mnx:WATER), H2O, charge 0, SMILES [H]O[H]
- alpha-Amino acid (MNXM735847; seedM:cpd03077), C2H4NO2*, charge 0, SMILES [*]C([NH3+])C(=O)[O-]
EC numbers: 3.4.13.17 (non-stereospecific dipeptidase)

The same reaction in each source database:
- ModelSEED rxn47551: H2O + DIPEPTIDES = 2 alpha-Amino acid
